Pyridoxal 5'-phosphate salvage in Deinococcus deserti (strain DSM 17065 / CIP 109153 / LMG 22923 / VCD115)

Class: Cofactor metabolism

Sub-pathway: pyridoxal 5'-phosphate from pyridoxamine 5'-phosphate
Step 1 of 1: Pyridoxine/pyridoxamine 5'-phosphate oxidase, gene pdxH (Deide_06601), UniProt C1D0Z0, EC 1.4.3.5
  pyridoxamine 5'-phosphate + O2 + H2O = pyridoxal 5'-phosphate + H2O2 + NH4(+) [RHEA:15817]
  pyridoxine 5'-phosphate + O2 = pyridoxal 5'-phosphate + H2O2 [RHEA:15149]
  Cofactors: FMN
  Evidence for the pathway: by sequence model

Sub-pathway: pyridoxal 5'-phosphate from pyridoxine 5'-phosphate
Step 1 of 1: Pyridoxine/pyridoxamine 5'-phosphate oxidase, gene pdxH (Deide_06601), UniProt C1D0Z0, EC 1.4.3.5
  pyridoxamine 5'-phosphate + O2 + H2O = pyridoxal 5'-phosphate + H2O2 + NH4(+) [RHEA:15817]
  pyridoxine 5'-phosphate + O2 = pyridoxal 5'-phosphate + H2O2 [RHEA:15149]
  Cofactors: FMN
  Function: Catalyzes the oxidation of either pyridoxine 5'-phosphate (PNP) or pyridoxamine 5'-phosphate (PMP) into pyridoxal 5'-phosphate (PLP).
  Evidence for the pathway: by sequence model
